ribosome recycling factor ribosome releasing factor (frr, PA3653); also called rrf

Organism: Pseudomonas aeruginosa PAO1
Location: Cytoplasmic
General function: cellular protein metabolic process, translation